MNXR144030: RXN-4734.c

Reaction: UDP (MNXM1102128) + H(+) (MNXM1) + 9-(alpha-D-glucosyl)-cis-zeatin (MNXM736723) = UDP-alpha-D-glucose (MNXM1364019) + cis-zeatin (MNXM733190)
Mass and charge balanced.
Compounds:
- UDP (MNXM1102128; chebi:58223), C9H11N2O12P2, charge -3, SMILES O=C1C=CN([C@@H]2O[C@H](COP(=O)([O-])OP(=O)([O-])[O-])[C@@H](O)[C@H]2O)C(=O)N1
- H(+) (MNXM1; mnx:PROTON), H, charge 1, SMILES [H+]
- 9-(alpha-D-glucosyl)-cis-zeatin (MNXM736723; chebi:72607), C16H23N5O6, charge 0, SMILES C/C(=C/CNC1=C2N=CN([C@H]3O[C@H](CO)[C@@H](O)[C@H](O)[C@H]3O)C2=NC=N1)CO
- UDP-alpha-D-glucose (MNXM1364019; chebi:58885), C15H22N2O17P2, charge -2, SMILES O=C1C=CN([C@@H]2O[C@H](COP(=O)([O-])OP(=O)([O-])O[C@H]3O[C@H](CO)[C@@H](O)[C@H](O)[C@H]3O)[C@@H](O)[C@H]2O)C(=O)N1
- cis-zeatin (MNXM733190; chebi:46570), C10H13N5O, charge 0, SMILES C/C(=C/CNC1=NC=NC2=C1N=CN2)CO
EC numbers: 2.4.1; 2.4.1.-

The same reaction in each source database:
- MetaCyc RXN-4734: UDP-alpha-D-glucose + cis-zeatin => H+ + cis-zeatin-9-N-glucoside + UDP
- ModelSEED rxn24000 (RXN-4734.c): cis-Zeatin + UDP-GLUCOSE = UDP + cis-zeatin-9-N-glucoside
- ModelSEED rxn24001 (RXN-4734.c.metaexp.CPD-12575): UDP-glucose + cis-Zeatin = UDP + cis-zeatin-9-N-glucoside
